Pathway: tRNA-queuosine biosynthesis
Organism: Clostridium botulinum (strain Eklund 17B / Type B)

Class: tRNA modification

Member: S-adenosylmethionine:tRNA ribosyltransferase-isomerase, gene queA (CLL_A1024), UniProt B2TMZ3, EC 2.4.99.17
  7-aminomethyl-7-carbaguanosine(34) in tRNA + S-adenosyl-L-methionine = epoxyqueuosine(34) in tRNA + adenine + L-methionine + 2 H(+) [RHEA:32155]
  Location: Cytoplasm
  Function: Transfers and isomerizes the ribose moiety from AdoMet to the 7-aminomethyl group of 7-deazaguanine (preQ1-tRNA) to give epoxyqueuosine (oQ-tRNA).
  Evidence for the pathway: by sequence model
